MNXR178296: RXN-9114.c

Reaction: 1,6,7-trihydroxy-2-methylanthraquinone (MNXM32385) = robustaquinone D (MNXM81041)
Not balanced or not checked.
Compounds:
- 1,6,7-trihydroxy-2-methylanthraquinone (MNXM32385; metacycM:CPD-9625), C15H10O5, charge 0, SMILES CC1=C(O)C2=C(C=C1)C(=O)C1=C(C=C(O)C(O)=C1)C2=O
- robustaquinone D (MNXM81041; metacycM:CPD-9618), C16H12O5, charge 0, SMILES COC1=CC2=C(C=C1O)C(=O)C1=C(C=CC(C)=C1O)C2=O

The same reaction in each source database:
- ModelSEED rxn28432 (RXN-9114.c): 1,6,7-trihydroxy-2-methylanthraquinone = 1,7-dihydroxy-6-methoxy-2-methylanthraquinone
